methane oxidation to methanol

ModelSEED biochemistry holds 14 reactions in this class.

Broader classes: C1 Compound Utilization and Assimilation; Degradation/Utilization/Assimilation

Pathways whose reactions all fall in this class (3):
- methane oxidation to methanol I (3 reactions)
- methane oxidation to methanol II (9 reactions)
- nitrite-dependent anaerobic methane oxidation (5 reactions)